RHEA:21248: RNA-directed RNA polymerase (part 7 of 13)

Enzyme classification: EC 2.7.7.48, RNA-directed RNA polymerase; EC 2.7.7.6, DNA-directed RNA polymerase
Equation: RNA(n) + a ribonucleoside 5'-triphosphate = RNA(n+1) + diphosphate
Participants:
- RNA(n): POLYMER:14527; formula H2O(C5H7O6PR)n, charge (0)(-1)n; polymer of CHEBI:140395
- a ribonucleoside 5'-triphosphate [nucleoside 5'-triphoshate(4−)]: CHEBI:61557; formula C5H8O13P3R, charge -4; SMILES *[C@@H]1O[C@H](COP(=O)([O-])OP(=O)([O-])OP(=O)([O-])[O-])[C@@H](O)[C@H]1O
- RNA(n+1): POLYMER:17342; formula H2O(C5H7O6PR)n+1, charge (0)(-1)n+1; polymer of CHEBI:140395
- diphosphate [diphosphate(3−)]: CHEBI:33019; formula HO7P2, charge -3; SMILES O=P([O-])([O-])OP(=O)([O-])O
Status: approved, chemically balanced.
Gene Ontology function: GO:0034062 5'-3' RNA polymerase activity
Cross-references: EcoCyc DNA-DIRECTED-RNA-POLYMERASE-RXN; MetaCyc DNA-DIRECTED-RNA-POLYMERASE-RXN; MetaCyc RNA-DIRECTED-RNA-POLYMERASE-RXN; KEGG R00444

- Lactobacillus gasseri (strain ATCC 33323 / DSM 20243 / BCRC 14619 / CIP 102991 / JCM 1131 / KCTC 3163 / NCIMB 11718 / NCTC 13722 / AM63): rpoY, DNA-directed RNA polymerase subunit epsilon (Q042S0; by sequence model); rpoZ, DNA-directed RNA polymerase subunit omega (Q044H2; by sequence model); rpoA, DNA-directed RNA polymerase subunit alpha (Q046A0; by sequence model); rpoC, DNA-directed RNA polymerase subunit beta' (Q046D1; by sequence model); rpoB, DNA-directed RNA polymerase subunit beta (Q046D2; by sequence model)
- Lactobacillus helveticus (strain DPC 4571): rpoY, DNA-directed RNA polymerase subunit epsilon (A8YUQ8; by sequence model); rpoZ, DNA-directed RNA polymerase subunit omega (A8YVW4; by sequence model); rpoB, DNA-directed RNA polymerase subunit beta (A8YXJ8; by sequence model); rpoC, DNA-directed RNA polymerase subunit beta' (A8YXJ9; by sequence model); rpoA, DNA-directed RNA polymerase subunit alpha (A8YXN0; by sequence model)
- Lactobacillus johnsonii (strain CNCM I-12250 / La1 / NCC 533): rpoZ, DNA-directed RNA polymerase subunit omega (Q74IM7; by sequence model); rpoY, DNA-directed RNA polymerase subunit epsilon (Q74JW3; by sequence model); rpoA, DNA-directed RNA polymerase subunit alpha (Q74L64; by sequence model); rpoC, DNA-directed RNA polymerase subunit beta' (Q74L94; by sequence model); rpoB, DNA-directed RNA polymerase subunit beta (Q74L95; by sequence model)
- Lactococcus lactis subsp. cremoris (strain MG1363): rpoY, DNA-directed RNA polymerase subunit epsilon (A2RI17; by sequence model); rpoC, DNA-directed RNA polymerase subunit beta' (A2RML8; by sequence model); rpoB, DNA-directed RNA polymerase subunit beta (A2RML9; by sequence model); rpoZ, DNA-directed RNA polymerase subunit omega (A2RN34; by sequence model); rpoA, DNA-directed RNA polymerase subunit alpha (A2RNM7; by sequence model)
- Lactococcus lactis subsp. cremoris (strain SK11): rpoA, DNA-directed RNA polymerase subunit alpha (Q02W51; by sequence model); rpoZ, DNA-directed RNA polymerase subunit omega (Q02WP2; by sequence model); rpoB, DNA-directed RNA polymerase subunit beta (Q02X59; by sequence model); rpoC, DNA-directed RNA polymerase subunit beta' (Q02X60; by sequence model)
- Lactococcus lactis subsp. lactis (strain IL1403) (Streptococcus lactis): rpoA, DNA-directed RNA polymerase subunit alpha (Q9CDY3; by sequence model); rpoZ, DNA-directed RNA polymerase subunit omega (Q9CEE4); rpoB, DNA-directed RNA polymerase subunit beta (Q9CEN6; by sequence model); rpoC, DNA-directed RNA polymerase subunit beta' (Q9CEN7; by sequence model); rpoY, DNA-directed RNA polymerase subunit epsilon (Q9CIR5; by sequence model)
- Lactuca sativa (Garden lettuce): rpoA, DNA-directed RNA polymerase subunit alpha (Q332U5; by sequence model); rpoC2, DNA-directed RNA polymerase subunit beta'' (Q56P11; by sequence model); rpoC1, DNA-directed RNA polymerase subunit beta' (Q56P12; by sequence model); rpoB, DNA-directed RNA polymerase subunit beta (Q56P13; by sequence model)
- Lake Victoria marburgvirus (strain Angola/2005) (MARV): L, RNA-directed RNA polymerase L (Q1PD54; by sequence model)
- Lake Victoria marburgvirus (strain Musoke-80) (MARV) (Marburg virus (strain Kenya/Musoke/1980)): L, RNA-directed RNA polymerase L (P31352; by sequence model)
- Lake Victoria marburgvirus (strain Ozolin-75) (MARV) (Marburg virus (strain South Africa/Ozolin/1975)): L, RNA-directed RNA polymerase L (Q6UY63; by sequence model)
- Lake Victoria marburgvirus (strain Popp-67) (MARV) (Marburg virus (strain West Germany/Popp/1967)): L, RNA-directed RNA polymerase L (P35262; by sequence model)
- Lake Victoria marburgvirus (strain Ravn-87) (MARV) (Marburg virus (strain Kenya/Ravn/1987)): L, RNA-directed RNA polymerase L (Q1PDC4; by sequence model)
- Langat virus (strain TP21): Genome polyprotein (P29837; by sequence model)
- Laribacter hongkongensis (strain HLHK9): rpoA, DNA-directed RNA polymerase subunit alpha (C1DAU3; by sequence model); rpoZ, DNA-directed RNA polymerase subunit omega (C1DC35; by sequence model)
- Lassa virus (strain Mouse/Sierra Leone/Josiah/1976) (LASV): L, RNA-directed RNA polymerase L (O09705; by sequence model)
- Latilactobacillus sakei subsp. sakei (strain 23K) (Lactobacillus sakei subsp. sakei): rpoB, DNA-directed RNA polymerase subunit beta (Q38UQ2; by sequence model); rpoC, DNA-directed RNA polymerase subunit beta' (Q38UQ3; by sequence model); rpoA, DNA-directed RNA polymerase subunit alpha (Q38UT7; by sequence model); rpoY, DNA-directed RNA polymerase subunit epsilon (Q38WN9; by sequence model); rpoZ, DNA-directed RNA polymerase subunit omega (Q38XT9; by sequence model)
- Latino mammarenavirus (isolate Rat/Bolivia/MARU 1924/1965) (LATV): L, RNA-directed RNA polymerase L (B2MW49; by sequence model)
- Lawsonia intracellularis (strain PHE/MN1-00): rpoA, DNA-directed RNA polymerase subunit alpha (Q1MPP1; by sequence model); rpoB, DNA-directed RNA polymerase subunit beta (Q1MPW8; by sequence model); rpoC, DNA-directed RNA polymerase subunit beta' (Q1MPW9; by sequence model)
- Legionella pneumophila: rpoB, DNA-directed RNA polymerase subunit beta (O86094; by sequence model)
- Legionella pneumophila (strain Corby): rpoZ, DNA-directed RNA polymerase subunit omega (A5IDJ2; by sequence model); rpoA, DNA-directed RNA polymerase subunit alpha (A5IHP1; by sequence model); rpoC, DNA-directed RNA polymerase subunit beta' (A5IHS0; by sequence model); rpoB, DNA-directed RNA polymerase subunit beta (A5IHS1; by sequence model)
- Legionella pneumophila (strain Lens): rpoZ, DNA-directed RNA polymerase subunit omega (Q5WV31; by sequence model); rpoA, DNA-directed RNA polymerase subunit alpha (Q5WZI7; by sequence model); rpoC, DNA-directed RNA polymerase subunit beta' (Q5WZL8; by sequence model); rpoB, DNA-directed RNA polymerase subunit beta (Q5WZL9; by sequence model)
- Legionella pneumophila (strain Paris): rpoZ, DNA-directed RNA polymerase subunit omega (Q5X3P3; by sequence model); rpoA, DNA-directed RNA polymerase subunit alpha (Q5X834; by sequence model); rpoC, DNA-directed RNA polymerase subunit beta' (Q5X865; by sequence model); rpoB, DNA-directed RNA polymerase subunit beta (Q5X866; by sequence model)
- Legionella pneumophila subsp. pneumophila (strain Philadelphia 1 / ATCC 33152 / DSM 7513): rpoA, DNA-directed RNA polymerase subunit alpha (Q5ZYL8; by sequence model); rpoC, DNA-directed RNA polymerase subunit beta' (Q5ZYP9; by sequence model); rpoB, DNA-directed RNA polymerase subunit beta (Q5ZYQ0; by sequence model)
- Leifsonia xyli subsp. xyli (strain CTCB07): rpoB, DNA-directed RNA polymerase subunit beta (Q6ACX5; by sequence model); rpoC, DNA-directed RNA polymerase subunit beta' (Q6ACX6; by sequence model); rpoA, DNA-directed RNA polymerase subunit alpha (Q6AD21; by sequence model); rpoZ, DNA-directed RNA polymerase subunit omega (Q6AF81; by sequence model)
- Leishmania RNA virus 1 - 1 (isolate Leishmania guyanensis) (LRV-1-1): ORF3, Probable RNA-directed RNA polymerase (Q02382)
- Lemna minor (Common duckweed): rpoC2, DNA-directed RNA polymerase subunit beta'' (A9L986; by sequence model); rpoC1, DNA-directed RNA polymerase subunit beta' (A9L987; by sequence model); rpoB, DNA-directed RNA polymerase subunit beta (A9L988; by sequence model)
- Lepidium virginicum (Virginia pepperweed): rpoC2, DNA-directed RNA polymerase subunit beta'' (A4QL96; by sequence model); rpoC1, DNA-directed RNA polymerase subunit beta' (A4QL97; by sequence model); rpoB, DNA-directed RNA polymerase subunit beta (A4QL98; by sequence model); rpoA, DNA-directed RNA polymerase subunit alpha (A4QLD8; by sequence model)
- Leptospira biflexa: rpoB, DNA-directed RNA polymerase subunit beta (Q9KK59; by sequence model)
- Leptospira biflexa serovar Patoc (strain Patoc 1 / ATCC 23582 / Paris): rpoA, DNA-directed RNA polymerase subunit alpha (B0SSF2; by sequence model); rpoC, DNA-directed RNA polymerase subunit beta' (B0SSI3; by sequence model); rpoB, DNA-directed RNA polymerase subunit beta (B0SSI4; by sequence model)
- Leptospira biflexa serovar Patoc (strain Patoc 1 / Ames): rpoA, DNA-directed RNA polymerase subunit alpha (B0SA20; by sequence model); rpoC, DNA-directed RNA polymerase subunit beta' (B0SAG0; by sequence model); rpoB, DNA-directed RNA polymerase subunit beta (B0SAG1; by sequence model)
- Leptospira borgpetersenii serovar Hardjo-bovis (strain JB197): rpoA, DNA-directed RNA polymerase subunit alpha (Q04PW5; by sequence model); rpoB, DNA-directed RNA polymerase subunit beta (Q04QI9; by sequence model); rpoC, DNA-directed RNA polymerase subunit beta' (Q04QJ0; by sequence model)
- Leptospira borgpetersenii serovar Hardjo-bovis (strain L550): rpoC, DNA-directed RNA polymerase subunit beta' (Q054E1; by sequence model); rpoB, DNA-directed RNA polymerase subunit beta (Q054E2; by sequence model); rpoA1, DNA-directed RNA polymerase subunit alpha (Q055B7; by sequence model)
- Leptospira interrogans serogroup Icterohaemorrhagiae serovar Lai (strain 56601): rpoB, DNA-directed RNA polymerase subunit beta (Q8F0S2; by sequence model); rpoC, DNA-directed RNA polymerase subunit beta' (Q8F0S3; by sequence model); rpoA, DNA-directed RNA polymerase subunit alpha (Q9XD09; by sequence model)
- Leptospira interrogans serogroup Icterohaemorrhagiae serovar copenhageni (strain Fiocruz L1-130): rpoA, DNA-directed RNA polymerase subunit alpha (Q72NI8; by sequence model); rpoC, DNA-directed RNA polymerase subunit beta' (Q72UA7; by sequence model); rpoB, DNA-directed RNA polymerase subunit beta (Q72UA8; by sequence model)
- Leptothrix cholodnii (strain ATCC 51168 / LMG 8142 / SP-6) (Leptothrix discophora (strain SP-6)): rpoZ, DNA-directed RNA polymerase subunit omega (B1Y0M2; by sequence model); rpoC, DNA-directed RNA polymerase subunit beta' (B1Y7H2; by sequence model); rpoA, DNA-directed RNA polymerase subunit alpha (B1Y7M9; by sequence model)
- Lettuce big-vein associated virus (isolate Japan/Kagawa) (LBVaV): L, RNA-directed RNA polymerase L (Q8B0U2; by sequence model)
- Lettuce infectious yellows virus (isolate United States/92) (LIYV): Replicase polyprotein 1ab (Q83045; by sequence model)
- Lettuce mosaic virus (strain 0 / isolate French) (LMV): Genome polyprotein (P31999; by sequence model)
- Lettuce mosaic virus (strain E) (LMV): Genome polyprotein (P89876; by sequence model)
- Lettuce necrotic yellows virus (isolate 318) (LNYV): L, RNA-directed RNA polymerase L (Q4W382; by sequence model)
- Leuconostoc citreum (strain KM20): rpoC, DNA-directed RNA polymerase subunit beta' (B1MVW7; by sequence model); rpoB, DNA-directed RNA polymerase subunit beta (B1MVW8; by sequence model)
- Leuconostoc mesenteroides subsp. mesenteroides (strain ATCC 8293 / DSM 20343 / BCRC 11652 / CCM 1803 / JCM 6124 / NCDO 523 / NBRC 100496 / NCIMB 8023 / NCTC 12954 / NRRL B-1118 / 37Y): rpoC, DNA-directed RNA polymerase subunit beta' (P94892; by sequence model); rpoB, DNA-directed RNA polymerase subunit beta (Q03V60; by sequence model); rpoY, DNA-directed RNA polymerase subunit epsilon (Q03VQ8; by sequence model); rpoA, DNA-directed RNA polymerase subunit alpha (Q03ZM0; by sequence model)
- Leuconostoc pseudomesenteroides: rpoC, DNA-directed RNA polymerase subunit beta' (P94899; by similarity)
- Levilactobacillus brevis (strain ATCC 367 / BCRC 12310 / CIP 105137 / JCM 1170 / LMG 11437 / NCIMB 947 / NCTC 947) (Lactobacillus brevis): rpoB, DNA-directed RNA polymerase subunit beta (Q03PU9; by sequence model); rpoC, DNA-directed RNA polymerase subunit beta' (Q03PV0; by sequence model); rpoA, DNA-directed RNA polymerase subunit alpha (Q03PY3; by sequence model); rpoY, DNA-directed RNA polymerase subunit epsilon (Q03QL1; by sequence model); rpoZ, DNA-directed RNA polymerase subunit omega (Q03RS0; by sequence model)
- Liberibacter africanus (Citrus greening disease) (Liberobacter africanum): rpoB, DNA-directed RNA polymerase subunit beta (P41187)
- Liberibacter asiaticus (Citrus greening disease) (Liberobacter asiaticum): rpoB, DNA-directed RNA polymerase subunit beta (P36251)
- Ligilactobacillus salivarius (strain UCC118) (Lactobacillus salivarius): rpoA, DNA-directed RNA polymerase subunit alpha (Q1WSB6; by sequence model); rpoZ, DNA-directed RNA polymerase subunit omega (Q1WUB4; by sequence model); rpoC, DNA-directed RNA polymerase subunit beta' (Q1WVA4; by sequence model); rpoB, DNA-directed RNA polymerase subunit beta (Q1WVA5; by sequence model)
- Lily symptomless virus (LSV): RNA replication protein (P27328)
- Lily virus X: RNA replication protein (P27327)
- Limosilactobacillus fermentum (strain NBRC 3956 / LMG 18251) (Lactobacillus fermentum): rpoZ, DNA-directed RNA polymerase subunit omega (B2GD58; by sequence model); rpoC, DNA-directed RNA polymerase subunit beta' (B2GDX6; by sequence model)
- Limosilactobacillus reuteri (strain DSM 20016) (Lactobacillus reuteri): rpoY, DNA-directed RNA polymerase subunit epsilon (A5VJ69; by sequence model); rpoZ, DNA-directed RNA polymerase subunit omega (A5VKQ8; by sequence model); rpoA, DNA-directed RNA polymerase subunit alpha (A5VLH9; by sequence model); rpoC, DNA-directed RNA polymerase subunit beta' (A5VLL3; by sequence model); rpoB, DNA-directed RNA polymerase subunit beta (A5VLL4; by sequence model)
- Limosilactobacillus reuteri subsp. reuteri (strain JCM 1112) (Lactobacillus reuteri): rpoY, DNA-directed RNA polymerase subunit epsilon (B2G6N9; by sequence model); rpoZ, DNA-directed RNA polymerase subunit omega (B2G842; by sequence model); rpoA, DNA-directed RNA polymerase subunit alpha (B2G8V2; by sequence model); rpoC, DNA-directed RNA polymerase subunit beta' (B2G8Y5; by sequence model)
- Liriodendron tulipifera (Tuliptree) (Tulip poplar): rpoA, DNA-directed RNA polymerase subunit alpha (Q0G9I7; by sequence model); rpoB, DNA-directed RNA polymerase subunit beta (Q0G9M7; by sequence model); rpoC1, DNA-directed RNA polymerase subunit beta' (Q0G9M8; by sequence model); rpoC2, DNA-directed RNA polymerase subunit beta'' (Q0G9M9; by sequence model)
- Listeria grayi (Listeria murrayi): rpoC, DNA-directed RNA polymerase subunit beta' (P77882; by sequence model)
- Listeria innocua serovar 6a (strain ATCC BAA-680 / CLIP 11262): rpoA, DNA-directed RNA polymerase subunit alpha (P66700; by sequence model); rpoC, DNA-directed RNA polymerase subunit beta' (P77879; by sequence model); rpoY, DNA-directed RNA polymerase subunit epsilon (Q7AP11; by sequence model); rpoZ, DNA-directed RNA polymerase subunit omega (Q92AI2; by sequence model); rpoB, DNA-directed RNA polymerase subunit beta (Q92F22; by sequence model)
- Listeria monocytogenes serotype 4a (strain HCC23): rpoA, DNA-directed RNA polymerase subunit alpha (B8DB34; by sequence model); rpoZ, DNA-directed RNA polymerase subunit omega (B8DDS6; by sequence model); rpoY, DNA-directed RNA polymerase subunit epsilon (B8DEA7; by sequence model); rpoB, DNA-directed RNA polymerase subunit beta (B8DEY8; by sequence model)
- Listeria monocytogenes serotype 4b (strain CLIP80459): rpoZ, DNA-directed RNA polymerase subunit omega (C1KWC5; by sequence model); rpoB, DNA-directed RNA polymerase subunit beta (C1KYJ3; by sequence model); rpoA, DNA-directed RNA polymerase subunit alpha (C1KZF5; by sequence model); rpoY, DNA-directed RNA polymerase subunit epsilon (C1L1U9; by sequence model)
- Listeria monocytogenes serotype 4b (strain F2365): rpoA, DNA-directed RNA polymerase subunit alpha (Q71WH2; by sequence model); rpoZ, DNA-directed RNA polymerase subunit omega (Q71YJ0; by sequence model); rpoY, DNA-directed RNA polymerase subunit epsilon (Q721D8; by sequence model); rpoC, DNA-directed RNA polymerase subunit beta' (Q724E9; by sequence model); rpoB, DNA-directed RNA polymerase subunit beta (Q724F0; by sequence model)
- Listeria monocytogenes serovar 1/2a (strain ATCC BAA-679 / EGD-e): rpoA, DNA-directed RNA polymerase subunit alpha (P66699; by sequence model); rpoZ, DNA-directed RNA polymerase subunit omega (Q8Y673; by sequence model); rpoC, DNA-directed RNA polymerase subunit beta' (Q8YA96; by sequence model); rpoY, DNA-directed RNA polymerase subunit epsilon (Q92CZ4; by sequence model); rpoB, DNA-directed RNA polymerase subunit beta (Q9RLT9; by sequence model)
- Listeria welshimeri serovar 6b (strain ATCC 35897 / DSM 20650 / CCUG 15529 / CIP 8149 / NCTC 11857 / SLCC 5334 / V8): rpoB, DNA-directed RNA polymerase subunit beta (A0AF63; by sequence model); rpoC, DNA-directed RNA polymerase subunit beta' (A0AF64; by sequence model); rpoY, DNA-directed RNA polymerase subunit epsilon (A0AHE8; by sequence model); rpoZ, DNA-directed RNA polymerase subunit omega (A0AJT1; by sequence model); rpoA, DNA-directed RNA polymerase subunit alpha (A0ALU2; by sequence model)
- Ljunganvirus 1 (LV) (Ljungan virus 1): Genome polyprotein (Q8JV21; by sequence model)
- Lobularia maritima (Sweet alyssum) (Alyssum maritimum): rpoC2, DNA-directed RNA polymerase subunit beta'' (A4QLI4; by sequence model); rpoC1, DNA-directed RNA polymerase subunit beta' (A4QLI5; by sequence model); rpoB, DNA-directed RNA polymerase subunit beta (A4QLI6; by sequence model); rpoA, DNA-directed RNA polymerase subunit alpha (A4QLM6; by sequence model)
- Lolium latent virus (isolate Lolium/USA/US1/-) (LoLV): ORF1, RNA-directed RNA polymerase (B1PS76; by sequence model)
- Lolium perenne (Perennial ryegrass): rpoA, DNA-directed RNA polymerase subunit alpha (A8Y9B8; by sequence model); rpoB, DNA-directed RNA polymerase subunit beta (A8Y9G0; by sequence model); rpoC1, DNA-directed RNA polymerase subunit beta' (A8Y9G1; by sequence model); rpoC2, DNA-directed RNA polymerase subunit beta'' (A8Y9G2; by sequence model)
- Lordsdale virus (strain GII/Human/United Kingdom/Lordsdale/1993) (Human enteric calicivirus) (Hu/NV/LD/1993/UK): ORF1, Genome polyprotein (P54634; by sequence model)
- Lotus japonicus (Lotus corniculatus var. japonicus): rpoA, DNA-directed RNA polymerase subunit alpha (Q9BBQ4; by sequence model); rpoC2, DNA-directed RNA polymerase subunit beta'' (Q9BBS7; by sequence model); rpoC1, DNA-directed RNA polymerase subunit beta' (Q9BBS8; by sequence model); rpoB, DNA-directed RNA polymerase subunit beta (Q9BBS9; by sequence model)
- Louping ill virus (LIV): Genome polyprotein (P22338; by sequence model)
- Louping ill virus (isolate Grouses/Scotland/K/1980) (LIV): Genome polyprotein (P35765; by sequence model)
- Lymantria dispar cypovirus 1 (isolate Rao) (LdCPV-1): S2, RNA-directed RNA polymerase VP2 (Q91IE0; by sequence model)
- Lymphocytic choriomeningitis virus (strain Armstrong) (LCMV): L, RNA-directed RNA polymerase L (P14240; by sequence model)
- Lymphocytic choriomeningitis virus (strain WE) (LCMV): L, RNA-directed RNA polymerase L (P14241)
- Lysinibacillus sphaericus (strain C3-41): rpoC, DNA-directed RNA polymerase subunit beta' (B1HMZ5; by sequence model); rpoB, DNA-directed RNA polymerase subunit beta (B1HMZ6; by sequence model); rpoY, DNA-directed RNA polymerase subunit epsilon (B1HPQ8; by sequence model); rpoZ, DNA-directed RNA polymerase subunit omega (B1HQE0; by sequence model)
- Machupo virus (MACV): L, RNA-directed RNA polymerase L (Q6IUF8; by sequence model)
- Macrobrachium rosenbergii nodavirus (MrNV): RNA-directed RNA polymerase (Q6XNL5)
- Macrococcoides caseolyticum (strain JCSC5402) (Macrococcus caseolyticus): rpoB, DNA-directed RNA polymerase subunit beta (B9E8Q5; by sequence model); rpoA, DNA-directed RNA polymerase subunit alpha (B9E9L7; by sequence model)
- Magnetococcus marinus (strain ATCC BAA-1437 / JCM 17883 / MC-1): rpoZ, DNA-directed RNA polymerase subunit omega (A0L486; by sequence model); rpoB, DNA-directed RNA polymerase subunit beta (A0L5W6; by sequence model); rpoC, DNA-directed RNA polymerase subunit beta' (A0L5W7; by sequence model); rpoA, DNA-directed RNA polymerase subunit alpha (A0L5Z8; by sequence model)
- Maize chlorotic mottle virus (isolate United States/Kansas/1987) (MCMV): ORF2, RNA-directed RNA polymerase (P11640; by sequence model)
- Maize dwarf mosaic virus (MDMV): Genome polyprotein (P32652; by sequence model)
- Maize mosaic virus (isolate Maize/United States/Reed/2005) (MMV): L, RNA-directed RNA polymerase L (Q6E0W6; by sequence model)
- Maize rayado fino virus (isolate Costa Rica/Guapiles) (MRFV): ORF1, Genome polyprotein (Q91TW9; by sequence model)
- Malacoplasma penetrans (strain HF-2) (Mycoplasma penetrans): rpoA, DNA-directed RNA polymerase subunit alpha (Q8EUD7; by sequence model); rpoC, DNA-directed RNA polymerase subunit beta' (Q8EWX0; by sequence model); rpoB, DNA-directed RNA polymerase subunit beta (Q8EWX1; by sequence model)
- Mammarenavirus lassaense: L, RNA-directed RNA polymerase L (Q6GWS6; by sequence model)
- Manihot esculenta (Cassava) (Jatropha manihot): rpoC2, DNA-directed RNA polymerase subunit beta'' (B1NWE0; by sequence model); rpoC1, DNA-directed RNA polymerase subunit beta' (B1NWE1; by sequence model)
- Mannheimia succiniciproducens (strain KCTC 0769BP / MBEL55E): rpoA, DNA-directed RNA polymerase subunit alpha (Q65QY0; by sequence model); rpoZ, DNA-directed RNA polymerase subunit omega (Q65RR6; by sequence model); rpoC, DNA-directed RNA polymerase subunit beta' (Q65W40; by sequence model); rpoB, DNA-directed RNA polymerase subunit beta (Q65W41; by sequence model)
- Marchantia polymorpha (Common liverwort) (Marchantia aquatica): rpoA, DNA-directed RNA polymerase subunit alpha (P06270; by sequence model); rpoB, DNA-directed RNA polymerase subunit beta (P06272; by sequence model); rpoC1, DNA-directed RNA polymerase subunit beta' (P06273; by sequence model); rpoC2, DNA-directed RNA polymerase subunit beta'' (P06274; by sequence model)
- Maricaulis maris (strain MCS10) (Caulobacter maris): rpoB, DNA-directed RNA polymerase subunit beta (Q0ANP3; by sequence model); rpoC, DNA-directed RNA polymerase subunit beta' (Q0ANP4; by sequence model); rpoA, DNA-directed RNA polymerase subunit alpha (Q0ANS4; by sequence model); rpoZ, DNA-directed RNA polymerase subunit omega (Q0APB9; by sequence model)
- Maridesulfovibrio salexigens (strain ATCC 14822 / DSM 2638 / NCIMB 8403 / VKM B-1763) (Desulfovibrio salexigens): rpoZ, DNA-directed RNA polymerase subunit omega (C6BYN6; by sequence model); rpoB, DNA-directed RNA polymerase subunit beta (C6C179; by sequence model); rpoA, DNA-directed RNA polymerase subunit alpha (C6C1B1; by sequence model)
- Marinobacter nauticus (strain ATCC 700491 / DSM 11845 / VT8) (Marinobacter aquaeolei): rpoZ, DNA-directed RNA polymerase subunit omega (A1TYB4; by sequence model); rpoB, DNA-directed RNA polymerase subunit beta (A1TYJ0; by sequence model); rpoC, DNA-directed RNA polymerase subunit beta' (A1TYJ1; by sequence model); rpoA, DNA-directed RNA polymerase subunit alpha (A1TYM2; by sequence model)
- Marinomonas sp. (strain MWYL1): rpoC, DNA-directed RNA polymerase subunit beta' (A6W398; by sequence model); rpoB, DNA-directed RNA polymerase subunit beta (A6W399; by sequence model); rpoZ, DNA-directed RNA polymerase subunit omega (A6W3K1; by sequence model)
- Marsilea quadrifolia (European water clover): rpoA, DNA-directed RNA polymerase subunit alpha (Q9BBN0; by sequence model)
- Mayaro virus (strain Brazil) (MAYV): Polyprotein P1234 (Q8QZ73; by sequence model)
- Measles virus (strain Edmonston) (MeV) (Subacute sclerose panencephalitis virus): L, RNA-directed RNA polymerase L (P12576; by sequence model)
- Measles virus (strain Edmonston-AIK-C vaccine) (MeV) (Subacute sclerose panencephalitis virus): L, RNA-directed RNA polymerase L (P35975; by sequence model)
- Measles virus (strain Ichinose-B95a) (MeV) (Subacute sclerose panencephalitis virus): L, RNA-directed RNA polymerase L (Q9WMB3; by sequence model)
- Melon necrotic spot virus (MNSV): ORF1, RNA-directed RNA polymerase (Q83424; by sequence model)
- Mesomycoplasma hyopneumoniae (strain 232) (Mycoplasma hyopneumoniae): rpoB, DNA-directed RNA polymerase subunit beta (Q5ZZS1; by sequence model); rpoC, DNA-directed RNA polymerase subunit beta' (Q5ZZS2; by sequence model); rpoA, DNA-directed RNA polymerase subunit alpha (Q601I9; by sequence model)
- Mesomycoplasma hyopneumoniae (strain 7448) (Mycoplasma hyopneumoniae): rpoB, DNA-directed RNA polymerase subunit beta (Q4A7A9; by sequence model); rpoC, DNA-directed RNA polymerase subunit beta' (Q4A7B0; by sequence model); rpoA, DNA-directed RNA polymerase subunit alpha (Q4A8J7; by sequence model)
- Mesomycoplasma hyopneumoniae (strain J / ATCC 25934 / NCTC 10110) (Mycoplasma hyopneumoniae): rpoB, DNA-directed RNA polymerase subunit beta (Q4A969; by sequence model); rpoC, DNA-directed RNA polymerase subunit beta' (Q4A970; by sequence model); rpoA, DNA-directed RNA polymerase subunit alpha (Q4AAG6; by sequence model)
- Mesoplasma florum (strain ATCC 33453 / NBRC 100688 / NCTC 11704 / L1) (Acholeplasma florum): rpoB, DNA-directed RNA polymerase subunit beta (Q6F0L7; by sequence model); rpoC, DNA-directed RNA polymerase subunit beta' (Q6F0L8; by sequence model); rpoA, DNA-directed RNA polymerase subunit alpha (Q6F1W7; by sequence model)
- Mesorhizobium japonicum (strain LMG 29417 / CECT 9101 / MAFF 303099) (Mesorhizobium loti (strain MAFF 303099)): rpoZ, DNA-directed RNA polymerase subunit omega (Q985B3; by sequence model); rpoA, DNA-directed RNA polymerase subunit alpha (Q98N33; by sequence model); rpoC, DNA-directed RNA polymerase subunit beta' (Q98N65; by sequence model); rpoB, DNA-directed RNA polymerase subunit beta (Q98N66; by sequence model)
- Mesostigma viride (Green alga): rpoZ, Putative DNA-directed RNA polymerase subunit omega (Q9MUL7); rpoB, DNA-directed RNA polymerase subunit beta (Q9MUS5; by sequence model); rpoC1, DNA-directed RNA polymerase subunit beta' (Q9MUS6; by sequence model); rpoC2, DNA-directed RNA polymerase subunit beta'' (Q9MUS7; by sequence model); rpoA, DNA-directed RNA polymerase subunit alpha (Q9MUV0; by sequence model)
- Metallosphaera sedula (strain ATCC 51363 / DSM 5348 / JCM 9185 / NBRC 15509 / TH2): rpo5, DNA-directed RNA polymerase subunit Rpo5 (A4YCQ7; by sequence model); rpo1C, DNA-directed RNA polymerase subunit Rpo1C (A4YCR0; by sequence model); rpo11, DNA-directed RNA polymerase subunit Rpo11 (A4YHV0; by sequence model); rpo10, DNA-directed RNA polymerase subunit Rpo10 (A4YIM8; by sequence model)
- Metamycoplasma arthritidis (strain 158L3-1) (Mycoplasma arthritidis): rpoC, DNA-directed RNA polymerase subunit beta' (B3PM77; by sequence model)
- Methanobrevibacter smithii (strain ATCC 35061 / DSM 861 / OCM 144 / PS): rpo3, DNA-directed RNA polymerase subunit Rpo3 (A5UN55; by sequence model)
- Methanocaldococcus jannaschii (strain ATCC 43067 / DSM 2661 / JAL-1 / JCM 10045 / NBRC 100440) (Methanococcus jannaschii): rpo12, DNA-directed RNA polymerase subunit Rpo12 (P59283; by sequence model); rpo3, DNA-directed RNA polymerase subunit Rpo3 (Q57648; by sequence model); rpo10, DNA-directed RNA polymerase subunit Rpo10 (Q57649; by sequence model); rpo6, DNA-directed RNA polymerase subunit Rpo6 (Q57650; by sequence model); rpo11, DNA-directed RNA polymerase subunit Rpo11 (Q57832; by sequence model); rpo7, DNA-directed RNA polymerase subunit Rpo7 (Q57840; by sequence model); rpo5, DNA-directed RNA polymerase subunit Rpo5 (Q58443; by sequence model); rpo2N, DNA-directed RNA polymerase subunit Rpo2N (Q58444; by similarity); rpo1N, DNA-directed RNA polymerase subunit Rpo1N (Q58445; by sequence model); rpo1C, DNA-directed RNA polymerase subunit Rpo1C (Q58446; by sequence model); rpoI, DNA-directed RNA polymerase subunit I (Q58785); rpo2C, DNA-directed RNA polymerase subunit Rpo2C (Q60181; by similarity); rpo4, DNA-directed RNA polymerase subunit Rpo4 (Q60351; by sequence model)
- Methanocella arvoryzae (strain DSM 22066 / NBRC 105507 / MRE50): rpo12, DNA-directed RNA polymerase subunit Rpo12 (Q0W2Y5; by sequence model); rpo10, DNA-directed RNA polymerase subunit Rpo10 (Q0W8C7; by sequence model); rpo11, DNA-directed RNA polymerase subunit Rpo11 (Q0W8P1; by sequence model)
- Methanococcoides burtonii (strain DSM 6242 / NBRC 107633 / OCM 468 / ACE-M): rpo10, DNA-directed RNA polymerase subunit Rpo10 (Q12TI4; by sequence model); rpo11, DNA-directed RNA polymerase subunit Rpo11 (Q12W27; by sequence model); rpo5, DNA-directed RNA polymerase subunit Rpo5 (Q12WS3; by sequence model); rpo12, DNA-directed RNA polymerase subunit Rpo12 (Q12ZB4; by sequence model)
- Methanococcus aeolicus (strain ATCC BAA-1280 / DSM 17508 / OCM 812 / Nankai-3): rpo1C, DNA-directed RNA polymerase subunit Rpo1C (A6UV49; by sequence model); rpo5, DNA-directed RNA polymerase subunit Rpo5 (A6UV53; by sequence model)
- Methanococcus maripaludis (strain C5 / ATCC BAA-1333): rpo1C, DNA-directed RNA polymerase subunit Rpo1C (A4FWF5; by sequence model); rpo5, DNA-directed RNA polymerase subunit Rpo5 (A4FWF9; by sequence model); rpo10, DNA-directed RNA polymerase subunit Rpo10 (A4FWK8; by sequence model); rpo11, DNA-directed RNA polymerase subunit Rpo11 (A4FZS6; by sequence model)
- Methanococcus maripaludis (strain C6 / ATCC BAA-1332): rpo11, DNA-directed RNA polymerase subunit Rpo11 (A9A836; by sequence model); rpo1C, DNA-directed RNA polymerase subunit Rpo1C (A9A9U9; by sequence model); rpo5, DNA-directed RNA polymerase subunit Rpo5 (A9A9V3; by sequence model); rpo10, DNA-directed RNA polymerase subunit Rpo10 (A9A9Y7; by sequence model)
- Methanococcus maripaludis (strain C7 / ATCC BAA-1331): rpo10, DNA-directed RNA polymerase subunit Rpo10 (A6VGR3; by sequence model); rpo5, DNA-directed RNA polymerase subunit Rpo5 (A6VGU6; by sequence model); rpo1C, DNA-directed RNA polymerase subunit Rpo1C (A6VGV0; by sequence model); rpo11, DNA-directed RNA polymerase subunit Rpo11 (A6VIQ1; by sequence model)
- Methanococcus maripaludis (strain DSM 14266 / JCM 13030 / NBRC 101832 / S2 / LL): rpo5, DNA-directed RNA polymerase subunit Rpo5 (P61519; by sequence model); rpo1C, DNA-directed RNA polymerase subunit Rpo1C (Q6LXI7; by sequence model); rpo10, DNA-directed RNA polymerase subunit Rpo10 (Q6LXM4; by sequence model); rpo11, DNA-directed RNA polymerase subunit Rpo11 (Q6M0K9; by sequence model)
- Methanococcus vannielii (strain ATCC 35089 / DSM 1224 / JCM 13029 / OCM 148 / SB): rpo10, DNA-directed RNA polymerase subunit Rpo10 (A6UPX1; by sequence model); rpo11, DNA-directed RNA polymerase subunit Rpo11 (A6URP9; by sequence model); rpo1C, DNA-directed RNA polymerase subunit Rpo1C (P14247; by sequence model); rpo1N, DNA-directed RNA polymerase subunit Rpo1N (P41556; by sequence model); rpo2C, DNA-directed RNA polymerase subunit Rpo2C (P41557; by similarity); rpo2N, DNA-directed RNA polymerase subunit Rpo2N (P41558; by similarity); rpo5, DNA-directed RNA polymerase subunit Rpo5 (P41559; by sequence model)
- Methanocorpusculum labreanum (strain ATCC 43576 / DSM 4855 / Z): rpo5, DNA-directed RNA polymerase subunit Rpo5 (A2SSM7; by sequence model); rpo6, DNA-directed RNA polymerase subunit Rpo6 (A2SSV2; by sequence model); rpo10, DNA-directed RNA polymerase subunit Rpo10 (A2SSV3; by sequence model)
- Methanoculleus marisnigri (strain ATCC 35101 / DSM 1498 / JR1): rpo10, DNA-directed RNA polymerase subunit Rpo10 (A3CWI3; by sequence model)
- Methanopyrus kandleri (strain AV19 / DSM 6324 / JCM 9639 / NBRC 100938): rpo10, DNA-directed RNA polymerase subunit Rpo10 (Q8TVB4; by sequence model); rpo3, DNA-directed RNA polymerase subunit Rpo3 (Q8TVB8; by sequence model); rpo5, DNA-directed RNA polymerase subunit Rpo5 (Q8TXI5; by sequence model); rpo12, DNA-directed RNA polymerase subunit Rpo12 (Q8TYC4; by sequence model); rpo11, DNA-directed RNA polymerase subunit Rpo11 (Q8TZ81; by sequence model)
- Methanoregula boonei (strain DSM 21154 / JCM 14090 / 6A8): rpo10, DNA-directed RNA polymerase subunit Rpo10 (A7IAH1; by sequence model)
- Methanosarcina acetivorans (strain ATCC 35395 / DSM 2834 / JCM 12185 / C2A): rpo3, DNA-directed RNA polymerase subunit Rpo3 (P0CG28; by sequence model); rpo12, DNA-directed RNA polymerase subunit Rpo12 (P61933; by sequence model); rpo5, DNA-directed RNA polymerase subunit Rpo5 (Q8TRB4; by sequence model); rpo1C, DNA-directed RNA polymerase subunit Rpo1C (Q8TRB8; by sequence model); rpo11, DNA-directed RNA polymerase subunit Rpo11 (Q8TSS4; by sequence model); rpo6, DNA-directed RNA polymerase subunit Rpo6 (Q8TT40; by sequence model); rpo10, DNA-directed RNA polymerase subunit Rpo10 (Q8TT41; by sequence model)
- Methanosarcina barkeri (strain Fusaro / DSM 804): rpo5, DNA-directed RNA polymerase subunit Rpo5 (Q464Y4; by sequence model); rpo12, DNA-directed RNA polymerase subunit Rpo12 (Q469M0; by sequence model); rpo11, DNA-directed RNA polymerase subunit Rpo11 (Q46C10; by sequence model); rpo10, DNA-directed RNA polymerase subunit Rpo10 (Q46CK8; by sequence model)
- Methanosarcina mazei (strain ATCC BAA-159 / DSM 3647 / Goe1 / Go1 / JCM 11833 / OCM 88) (Methanosarcina frisia): rpo12, DNA-directed RNA polymerase subunit Rpo12 (P61934; by sequence model); rpo5, DNA-directed RNA polymerase subunit Rpo5 (Q8PUQ8; by sequence model); rpo1C, DNA-directed RNA polymerase subunit Rpo1C (Q8PUR2; by sequence model); rpo3, DNA-directed RNA polymerase subunit Rpo3 (Q8PV16; by sequence model); rpo11, DNA-directed RNA polymerase subunit Rpo11 (Q8PVT0; by sequence model); rpo6, DNA-directed RNA polymerase subunit Rpo6 (Q8PW42; by sequence model); rpo10, DNA-directed RNA polymerase subunit Rpo10 (Q8PW43; by sequence model)
- Methanosphaera stadtmanae (strain ATCC 43021 / DSM 3091 / JCM 11832 / MCB-3): rpo5, DNA-directed RNA polymerase subunit Rpo5 (Q2NEK1; by sequence model); rpo3, DNA-directed RNA polymerase subunit Rpo3 (Q2NFZ6; by sequence model)
- Methanosphaerula palustris (strain ATCC BAA-1556 / DSM 19958 / E1-9c): rpo10, DNA-directed RNA polymerase subunit Rpo10 (B8GEG1; by sequence model)
- Methanospirillum hungatei JF-1 (strain ATCC 27890 / DSM 864 / NBRC 100397 / JF-1): rpo10, DNA-directed RNA polymerase subunit Rpo10 (Q2FTN7; by sequence model)
- Methanothermobacter thermautotrophicus (strain ATCC 29096 / DSM 1053 / JCM 10044 / NBRC 100330 / Delta H) (Methanobacterium thermoautotrophicum): rpo3, DNA-directed RNA polymerase subunit Rpo3 (O26144; by sequence model); rpo10, DNA-directed RNA polymerase subunit Rpo10 (O26147; by sequence model); rpo6, DNA-directed RNA polymerase subunit Rpo6 (O26148; by sequence model); rpo5, DNA-directed RNA polymerase subunit Rpo5 (O27122; by sequence model); rpo2N, DNA-directed RNA polymerase subunit Rpo2N (O27123; by similarity); rpo2C, DNA-directed RNA polymerase subunit Rpo2C (O27124; by similarity); rpo1N, DNA-directed RNA polymerase subunit Rpo1N (O27125; by sequence model); rpo1C, DNA-directed RNA polymerase subunit Rpo1C (O27126; by sequence model); rpo11, DNA-directed RNA polymerase subunit Rpo11 (O27372; by sequence model)
- Methanothermobacter thermautotrophicus (strain Winter) (Methanobacterium thermoautotrophicum): rpo2N, DNA-directed RNA polymerase subunit Rpo2N (P09844; by similarity); rpo2C, DNA-directed RNA polymerase subunit Rpo2C (P09845; by similarity); rpo1N, DNA-directed RNA polymerase subunit Rpo1N (P09846; by sequence model); rpo1C, DNA-directed RNA polymerase subunit Rpo1C (P09847; by sequence model)
- Methanothrix thermoacetophila (strain DSM 6194 / JCM 14653 / NBRC 101360 / PT) (Methanosaeta thermophila): rpo11, DNA-directed RNA polymerase subunit Rpo11 (A0B533; by sequence model); rpo5, DNA-directed RNA polymerase subunit Rpo5 (A0B555; by sequence model); rpo6, DNA-directed RNA polymerase subunit Rpo6 (A0B6E6; by sequence model); rpo10, DNA-directed RNA polymerase subunit Rpo10 (A0B6E7; by sequence model); rpo12, DNA-directed RNA polymerase subunit Rpo12 (A0B8W0; by sequence model)
- Methylacidiphilum infernorum (isolate V4) (Methylokorus infernorum (strain V4)): rpoB, DNA-directed RNA polymerase subunit beta (B3E163; by sequence model); rpoC, DNA-directed RNA polymerase subunit beta' (B3E164; by sequence model)
- Methylibium petroleiphilum (strain ATCC BAA-1232 / LMG 22953 / PM1): rpoZ, DNA-directed RNA polymerase subunit omega (A2SJD1; by sequence model); rpoA, DNA-directed RNA polymerase subunit alpha (A2SLD1; by sequence model); rpoC, DNA-directed RNA polymerase subunit beta' (A2SLG4; by sequence model); rpoB, DNA-directed RNA polymerase subunit beta (A2SLG5; by sequence model)
- Methylobacillus flagellatus (strain ATCC 51484 / DSM 6875 / VKM B-1610 / KT): rpoZ, DNA-directed RNA polymerase subunit omega (Q1GXB8; by sequence model); rpoA, DNA-directed RNA polymerase subunit alpha (Q1H4L2; by sequence model); rpoC, DNA-directed RNA polymerase subunit beta' (Q1H4P3; by sequence model); rpoB, DNA-directed RNA polymerase subunit beta (Q1H4P4; by sequence model)
- Methylobacterium nodulans (strain LMG 21967 / CNCM I-2342 / ORS 2060): rpoB, DNA-directed RNA polymerase subunit beta (B8IS78; by sequence model); rpoC, DNA-directed RNA polymerase subunit beta' (B8IS79; by sequence model); rpoZ, DNA-directed RNA polymerase subunit omega (B8IT21; by sequence model); rpoA, DNA-directed RNA polymerase subunit alpha (B8IT35; by sequence model)
